N-(1,2,3,5,6,7-hexahydro-S-indacen-4-ylcarbamoyl)-4-(2-hydroxy-2-propanyl)-2-furansulfonamide
Canis lupus familiaris, Comparative Toxicogenomics Database, MeSH C000597426

Interactions in context:
- N-(1,2,3,5,6,7-hexahydro-S-indacen-4-ylcarbamoyl)-4-(2-hydroxy-2-propanyl)-2-furansulfonamide inhibits the reaction [ochratoxin A results in increased expression of ACTA2 protein] (PMID 33543323)
- N-(1,2,3,5,6,7-hexahydro-S-indacen-4-ylcarbamoyl)-4-(2-hydroxy-2-propanyl)-2-furansulfonamide inhibits the reaction [ochratoxin A results in increased cleavage of CASP1 protein] (PMID 33543323)
- N-(1,2,3,5,6,7-hexahydro-S-indacen-4-ylcarbamoyl)-4-(2-hydroxy-2-propanyl)-2-furansulfonamide inhibits the reaction [ochratoxin A results in increased expression of CASP1 mRNA] (PMID 33543323)
- N-(1,2,3,5,6,7-hexahydro-S-indacen-4-ylcarbamoyl)-4-(2-hydroxy-2-propanyl)-2-furansulfonamide inhibits the reaction [ochratoxin A results in increased expression of GSDMD mRNA] (PMID 33543323)
- N-(1,2,3,5,6,7-hexahydro-S-indacen-4-ylcarbamoyl)-4-(2-hydroxy-2-propanyl)-2-furansulfonamide inhibits the reaction [ochratoxin A results in increased expression of GSDMD protein] (PMID 33543323)
- N-(1,2,3,5,6,7-hexahydro-S-indacen-4-ylcarbamoyl)-4-(2-hydroxy-2-propanyl)-2-furansulfonamide inhibits the reaction [ochratoxin A results in increased expression of IL18 mRNA] (PMID 33543323)
- N-(1,2,3,5,6,7-hexahydro-S-indacen-4-ylcarbamoyl)-4-(2-hydroxy-2-propanyl)-2-furansulfonamide inhibits the reaction [ochratoxin A results in increased expression of IL1B mRNA] (PMID 33543323)
- N-(1,2,3,5,6,7-hexahydro-S-indacen-4-ylcarbamoyl)-4-(2-hydroxy-2-propanyl)-2-furansulfonamide inhibits the reaction [ochratoxin A results in increased expression of IL1B protein] (PMID 33543323)
- N-(1,2,3,5,6,7-hexahydro-S-indacen-4-ylcarbamoyl)-4-(2-hydroxy-2-propanyl)-2-furansulfonamide inhibits the reaction [ochratoxin A results in increased expression of NLRP3 protein] (PMID 33543323)
- N-(1,2,3,5,6,7-hexahydro-S-indacen-4-ylcarbamoyl)-4-(2-hydroxy-2-propanyl)-2-furansulfonamide inhibits the reaction [ochratoxin A results in increased expression of PYCARD mRNA] (PMID 33543323)
- N-(1,2,3,5,6,7-hexahydro-S-indacen-4-ylcarbamoyl)-4-(2-hydroxy-2-propanyl)-2-furansulfonamide inhibits the reaction [ochratoxin A results in increased expression of PYCARD protein] (PMID 33543323)
- N-(1,2,3,5,6,7-hexahydro-S-indacen-4-ylcarbamoyl)-4-(2-hydroxy-2-propanyl)-2-furansulfonamide inhibits the reaction [ochratoxin A results in increased expression of TGFB1 protein] (PMID 33543323)
- N-(1,2,3,5,6,7-hexahydro-S-indacen-4-ylcarbamoyl)-4-(2-hydroxy-2-propanyl)-2-furansulfonamide inhibits the reaction [ochratoxin A results in increased expression of VIM protein] (PMID 33543323)

Effects on cell and tissue processes:
- N-(1,2,3,5,6,7-hexahydro-S-indacen-4-ylcarbamoyl)-4-(2-hydroxy-2-propanyl)-2-furansulfonamide inhibits the reaction [ochratoxin A results in increased lactate dehydrogenase activity], in Madin Darby Canine Kidney Cells, Extracellular Space (PMID 33543323)
